Occurrence, Cytoplasmic vacuolization (podocyte) leads to Decreased, Renal ability to dilute urine
Key event relationship 828, AOP-Wiki
Upstream event: Occurrence, Cytoplasmic vacuolization (podocyte)
Downstream event: Decreased, Renal ability to dilute urine

Taxa (evidence): Sprague-Dawley, human

Part of:
- Kidney dysfunction by decreased thyroid hormone (AOP 128)